Pathway figure: Nutrient shortage triggers the hexosamine biosynthetic pathway via the GCN2-ATF4 signalling pathway
Paper: Nutrient shortage triggers the hexosamine biosynthetic pathway via the GCN2-ATF4 signalling pathway. Cédric Chaveroux, et al. Sci Rep. 2016;6:27278. PMC4891703, Figure 4

Caption: Following glucose or essential amino acid shortage, activation of the GCN2-eIF2α-ATF4 stress pathway increases GFAT1 production. Consequently, the stimulation of the flux of the HBP contributes to increased protein O-GlcNAcylation.
